# histidine decarboxylase
KEGG ortholog K01590
Symbol: hdc, HDC
EC: 4.1.1.22

Reactions catalysed
L-Histidine <=> Histamine + CO2 (R01167)

Pathways
Histidine metabolism (map00340)
Metabolic pathways (map01100)
Biosynthesis of secondary metabolites (map01110)

Diseases
Tourette syndrome (H00862)

Functional classification
Enzymes > 4. Lyases > 4.1  Carbon-carbon lyases > 4.1.1  Carboxy-lyases > 4.1.1.22  histidine decarboxylase

Genes in model organisms
Homo sapiens (human): HDC
Mus musculus (house mouse): Hdc
Drosophila melanogaster (fruit fly): Hdc
Rattus norvegicus (rat): Hdc
Danio rerio (zebrafish): hdc

Cross-references
GO: 0004398

References
Yamamoto J et al. cDNA-derived amino acid sequence of L-histidine decarboxylase from mouse mastocytoma P-815 cells. FEBS Lett 276:214-8 (1990) PMID:2125007
Vanderslice P et al. Cloning and nucleotide sequence of wild type and a mutant histidine decarboxylase from Lactobacillus 30a. J Biol Chem 261:15186-91 (1986) PMID:3021766
Kamath AV et al. Pyridoxal phosphate-dependent histidine decarboxylases. Cloning, sequencing, and expression of genes from Klebsiella planticola and Enterobacter aerogenes and properties of the overexpressed enzymes. J Biol Chem 266:9432-7 (1991) PMID:2033044
